Organism: Homo sapiens

Steps (the source gives no order):

(1) N-hydroxylation of 4-aminobiphenyl
Heterocyclic and aromatic amines require metabolic activation to convert them to genotoxic metabolites.The initial step is N-hydroxylation and cytochrome P450 1A2 can carry out the catalysis.
NADPH + ABPH + O2 + H+ => NADP+ + H2O + NHABP
Location: endoplasmic reticulum lumen
Catalysed by: CYP1A2 [endoplasmic reticulum membrane], monooxygenase activity
Where:
  ABPH = biphenyl-4-amine
  NHABP = N-hydroxy-4-aminobiphenyl
Evidence (PubMed): 9111224, 1934265
Leads on, in another pathway, to: UGTs transfer GlcA from UDP-GlcA to O-centre substrates

(2) N-atom dealkylation of caffeine
Caffeine is one of the world's most frequently consumed xenobiotic. The major source of caffeine comes from tea and coffee. Caffeine is extensively metabolized in humans with at least 17 metabolites formed in its biotransformation. CYP1A2 is a prominent enzyme in the formation of an important metabolite of caffeine (paraxanthine) by N3-demethylation.
NADPH + CAF + O2 + H+ => CH2O + NADP+ + H2O + Paraxanthine
Location: endoplasmic reticulum lumen
Catalysed by: CYP1A2 [endoplasmic reticulum membrane], monooxygenase activity
Where:
  CAF = caffeine
  CH2O = formaldehyde
  Paraxanthine = 1,7-dimethylxanthine
Evidence (PubMed): 8553685

Members (1): CYP1A2

These steps make up the pathway: Aromatic amines can be N-hydroxylated or N-dealkylated by CYP1A2
Reactome R-HSA-211957; GO: xenobiotic metabolic process (GO:0006805)

Part of: Xenobiotics

CYP1A2 oxidizes a variety of structurally unrelated compounds, including steroids, fatty acids, and xenobiotics. It is most active in catalyzing N-hydroxylation or N-dealkylation reactions.